S-adenosyl-L-methionine:S-adenosyl-L-methionine 3-amino-3-carboxypropyltransferase
KEGG reaction R00075

Equation:
3 S-Adenosyl-L-methionine <=> 3 5'-Methylthioadenosine + Nicotianamine

Compounds:
- S-Adenosyl-L-methionine (C00019, C15H22N6O5S)
- 5'-Methylthioadenosine (C00170, C11H15N5O3S)
- Nicotianamine (C05324, C12H21N3O6)

Substrate-product pairs:
- S-Adenosyl-L-methionine / 5'-Methylthioadenosine (RC00021)

Pathways:
- Cysteine and methionine metabolism (map00270)
- Biosynthesis of various plant secondary metabolites (map00999)
- Metabolic pathways (map01100)
- Biosynthesis of secondary metabolites (map01110)

Modules:
- Mugineic acid biosynthesis, methionine => 3-epihydroxymugineic acid (M00953)

Enzymes:
- nicotianamine synthase (EC 2.5.1.43)

Orthologs:
- nicotianamine synthase (NAS, K05953): Arabidopsis NAS3, NAS4, NAS1, NAS2

Comment:
- multi-step reaction

Cross-references:
- RHEA: 16484
